an N(2)-(1-hydroxy-2-oxoethyl)-2'-deoxyguanosine in DNA (cpd42786) in ModelSEED biochemistry

Formed in:
- Glyoxal + a 2'-deoxyguanosine in DNA <=> an N(2)-(1-hydroxy-2-oxoethyl)-2'-deoxyguanosine in DNA (rxn54261)
Consumed in:
- H2O + an N(2)-(1-hydroxy-2-oxoethyl)-2'-deoxyguanosine in DNA <=> H+ + Glycolate + a 2'-deoxyguanosine in DNA (rxn54266)